Participants:
- (24S)-hydroxycholesterol [(24S)-24-hydroxycholesterol]: CHEBI:34310; formula C27H46O2, charge 0; SMILES CC(C)[C@@H](O)CC[C@@H](C)[C@H]1CC[C@H]2[C@@H]3CC=C4C[C@@H](O)CC[C@]4(C)[C@H]3CC[C@]12C
- reduced [NADPH--hemoprotein reductase]: GENERIC:11964; reactive part FMNH2 (CHEBI:57618)
- O2 [dioxygen]: CHEBI:15379; formula O2, charge 0; SMILES O=O
- (24S,25R)-24,26-dihydroxycholesterol [(24S,25S)-cholest-5-en-3β,24,26-triol]: CHEBI:86165; formula C27H46O3, charge 0; SMILES C[C@H](CC[C@H](O)[C@@H](C)CO)[C@H]1CC[C@H]2[C@@H]3CC=C4C[C@@H](O)CC[C@]4(C)[C@H]3CC[C@]12C
- oxidized [NADPH--hemoprotein reductase]: GENERIC:11965; reactive part FMN (CHEBI:58210)
- H2O [water]: CHEBI:15377; formula H2O, charge 0; SMILES O
- H(+) [hydron]: CHEBI:15378; formula H, charge 1; SMILES [H+]
Reaction SMILES (left to right): [H][C@@]12C/C=C3/C[C@@H](O)CC[C@]3(C)[C@@]1([H])CC[C@@]1(C)[C@@]2([H])CC[C@]1([H])[C@H](C)CC[C@H](O)C(C)C.CC1=C(C)C=C2C(=C1)NC1=C(NC(=O)NC1=O)N2C[C@H](O)[C@H](O)[C@H](O)COP(=O)([O-])[O-].O=O>>[H][C@@]12C/C=C3/C[C@@H](O)CC[C@]3(C)[C@@]1([H])CC[C@@]1(C)[C@@]2([H])CC[C@]1([H])[C@H](C)CC[C@H](O)[C@@H](C)CO.CC1=C(C)C=C2C(=C1)/N=C1/C(=O)[N-]C(=O)N=C1N2C[C@H](O)[C@H](O)[C@H](O)COP(=O)([O-])[O-].[H]O[H].[H+]
Status: approved, chemically balanced.

Enzymes curated in Swiss-Prot (2 proteins, 2 organisms):
- Homo sapiens (Human): CYP46A1, Cholesterol 24-hydroxylase (Q9Y6A2; physiological direction left-to-right; experimental; PMID:14640697)
- Mus musculus (Mouse): Cyp46a1, Cholesterol 24-hydroxylase (Q9WVK8; physiological direction left-to-right; by similarity)

Literature: PMID:14640697

These participants make up RHEA:46388: (24S)-hydroxycholesterol + reduced [NADPH--hemoprotein reductase] + O2 = (24S,25R)-24,26-dihydroxycholesterol + oxidized [NADPH--hemoprotein reductase] + H2O + H(+)
